Nrsn1 (MGI:MGI:894662)
GO-CAM causal activity model. Organism: Mus musculus.

Annotated activities:
- Nrsn1 has no recorded molecular function [no data found: GO_REF:0000015]
Other statements:
- Nrsn1 (located in cytoplasmic vesicle (part of CNS neuron (sensu Vertebrata); part of amygdala)) [direct assay: PMID 16527258]
- Nrsn1 (located in cytoplasmic vesicle (part of CNS neuron (sensu Vertebrata); part of cerebral cortex)) [direct assay: PMID 16527258]
- Nrsn1 (located in cytoplasmic vesicle (part of CNS neuron (sensu Vertebrata); part of habenula)) [direct assay: PMID 16527258]
- Nrsn1 (located in cytoplasmic vesicle (part of CNS neuron (sensu Vertebrata); part of hippocampus)) [direct assay: PMID 16527258]
- Nrsn1 (located in cytoplasmic vesicle (part of cerebellum Purkinje cell layer; part of CNS neuron (sensu Vertebrata))) [direct assay: PMID 16527258]
- Nrsn1 (located in cytoplasmic vesicle) [direct assay: PMID 9191101]
- Nrsn1 (located in growth cone) [direct assay: PMID 16527258]
- Nrsn1 (located in neuronal cell body (part of Purkinje cell; part of cerebellum Purkinje cell layer)) [direct assay: PMID 9191101]